Relations of Homo sapiens TTLL3 in Comparative Toxicogenomics Database, through Pathway Commons
This database curates links between chemicals and genes. Its gene-to-gene pairs are inferred by rule, often only because both genes are linked to the same chemical, so the cited papers may not show a direct effect.

TTLL3 has its expression controlled by INS [PMID 28628672].
TTLL3 has its state changed by CYP1A2 [PMID 1302044, 18951874, 31132250]; CYP2E1 [PMID 1302044, 18951874].
TTLL3 is affected by 3-isobutyl-1-methyl-7H-xanthine [PMID 28628672]; 4,4'-sulfonyldiphenol [PMID 28628672]; Acetylglucosamine [PMID 18047607]; Copper [PMID 20971185]; all-trans-retinoic acid [PMID 33167477]; amiodarone [PMID 19774075]; aristolochic acid A [PMID 33212167]; benzo[a]pyrene [PMID 27901495]; bisphenol F [PMID 28628672]; butanal [PMID 26079696]; dexamethasone [PMID 28628672]; doxorubicin [PMID 29803840]; indometacin [PMID 28628672]; niclosamide [PMID 36318118]; paracetamol [PMID 22230336, 33387578]; quercetin [PMID 21632981]; sunitinib [PMID 31533062]; theophylline.